Glycine metabolism
Homo sapiens pathway, WikiPathways WP1495
Classified as: glycine metabolic pathway

Glycine is degraded through three pathways: The glycine cleavage system (GCS); by serine hydroxymethyltransferase, and conversion to glyoxylate. In animals, the main pathway is GCS, which is essentially the reverse of the glycine synthase pathway.
Degradation of by serine hydroxymethyltransferase happens in two steps. First, glycine is converted to serine by serine hydroxymethyl transferase. Serine is then converted to pyruvate by serine dehydratase. 
Glycine can also be converted to glyoxylate by D-amino acid oxidase. Glyoxylate is then oxidized by hepatic lactate dehydrogenase to oxalate.
Description adapted from Wikipedia.

Steps of the pathway:
- O₂ -> H₂O₂
- FADH2 -> FAD
- Serine -> Pyruvate
- Serine <-> Glycine (catalysed by (SHMT1, SHMT2))
- Glycine -> Heme
- Glycine -> Glutathione
- Glycine -> Purines
- Glycine -> Bile Salts
- Glycine -> Creatine
- Glycine <-> Serine (also taking part, side not shown in the drawing: MTHF; catalysed by MTHFR)
- Glycine + FAD -> a-Iminoacetate + FADH2 (catalysed by Glycine Oxidase)
- a-Iminoacetate + H₂O -> Glyoxalate + NH3
- Glyoxalate + Glutamate -> Glycine + a-Ketoglutarate (catalysed by Glycine Transaminase)
- Glyoxalate -> Oxalate

Gene products (3): SHMT1, SHMT2, MTHFR

Small molecules: H₂O₂, Serine, H₂O, FAD, a-Ketoglutarate, NH3, O₂, Pyruvate, Glutamate, FADH2, MTHF, Bile Salts, Glycine, Creatine, Heme, Purines, a-Iminoacetate, Glyoxalate, Oxalate, Glutathione

Diagram labels: Glucogenic AA; Spontaneous
Literature for components:
- Glycine: PMID 9829614
References:
- Wang W et al. (2013) Glycine metabolism in animals and humans: implications for nutrition and health. Amino Acids. PMID 23615880
- Hall JC (1998) Glycine. JPEN J Parenter Enteral Nutr. PMID 9829614